Isocitrate dehydrogenase [NADP] cytoplasmic (Isocitrate dehydrogenase [NADP], Idh, UniProt Q9VSI5)

Organism: not recorded
EC: 1.1.1.42
Copies in the complex: 2

Reactions catalysed:
Isocitric acid + NADP => Oxoglutaric acid + NADPH + Carbon dioxide